Kinetic measurements of one enzymatic reaction
Arabidopsis thaliana: enzyme, NPF8.3 (P46032). Source: Cloning of a second Arabidopsis peptide transport gene (PMID 8587981).
  - forward direction; tissue seedling; rate law Michaelis-Menten; recombinant; 30 °C; Km(L-Leucyl-L-leucine) 1.44e-05 M, Vmax 1.3e-08 mol s^-1 g^-1, concentration(L-Leucyl-L-leucine) 3e-05 M
Schizosaccharomyces pombe: enzyme, ptr2 (Q9P380). Source: Cloning of a second Arabidopsis peptide transport gene (PMID 8587981).
  - forward direction; rate law Michaelis-Menten; recombinant; 30 °C; Km(L-Leucyl-L-leucine) 4.69e-05 M, Vmax 6.1e-08 mol s^-1 g^-1, concentration(L-Leucyl-L-leucine) 3e-05 M

Reaction: L-Leucyl-L-leucine <-> L-Leucyl-L-leucine (SABIO-RK)